Clomethiazole (INN)
KEGG drug D07330
Also called: Distraneurine (TN)

Properties
Formula: C6H8ClNS
Exact mass: 161.0066
Mol weight: 161.65

Efficacy
Sedative-hypnotic

Targets
GABRA1

Pathways of the targets
Neuroactive ligand-receptor interaction (hsa04080)
GABAergic synapse (hsa04727)

Interactions
Drug interaction

Classification
Anatomical Therapeutic Chemical (ATC) classification > N NERVOUS SYSTEM > N05 PSYCHOLEPTICS > N05C HYPNOTICS AND SEDATIVES > N05CM Other hypnotics and sedatives > N05CM02 Clomethiazole
Target-based classification of drugs > Ion channels > Ligand-gated ion channels > GABA (ionotropic) > GABRA1

Comment
ATC code: N05CM02
Chemical structure group: DG00923

Cross-references
CAS: 533-45-9
PubChem: 51091667
LigandBox: D07330
NIKKAJI: J6.328B
